A compound

## Properties
Formula: C15H15ClFN3O3S2
Exact mass: 403.0227
Mol weight: 403.8793

## Classification
Pesticides > Pesticides > Herbicides > Others

Name of this compound: Fluthiacet-methyl
KEGG compound C10908

## Cross-references
CAS: 117337-19-6
PubChem: 13091
ChEBI: 5133
NIKKAJI: J571.143F
